Pathway figure: Translation control of gene expression
Paper: Translating nociceptor sensitivity: the role of axonal protein synthesis in nociceptor physiology. Theodore J. Price, et al. Eur J Neurosci. ;29(12):2253-2263. PMC2914561, Fig. 1
Text mining of the figure suggests these Homo sapiens genes: MTOR, EIF2A, EIF4E, AGO1

Caption: Mechanisms of translation control of gene expression. At least three mechanisms have been identified via which extracellular signals can regulate the rate-limiting step of translation, initiation (Star 1 to 3). (Star 1) The kinase mTOR can be activated downstream of PI3Kinase/AKT signaling and under certain circumstances by ERK. The primary target for mTOR (when it is associated with raptor, forming the mTORC1 complex) is 4E-BP. When 4E-BP is not phosphorylated, it binds to eIF4E and suppresses translation. When 4E-BP is phosphorylated it dissociates from eIF4E, allowing the binding of eIF4G and the modulation of eIF4E activity by ERK/MNK1 signaling. mTOR also phosphorylates S6 kinase (S6K), leading to phosphorylation of eIF4B and ribosomal S6 protein (rS6). (Star 2) ERK and p38 signal via MNK1 to increase eIF4E phosphorylation. This phosphorylation of eIF4E is linked to an increased affinity for eIF4G and the formation of this complex is involved in the recruitment of the 40S ribosomal subunit. (Star 3) The initiation factor eIF2α, when unphosphorylated, is also involved in the recruitment of the 40S ribosome subunit. eIF2α is phosphorylated by GCN2 in conditions of cellular stress, and genetic modulation of eIF2α phosphorylation has shown that eIF2α plays an important role in synaptic plasticity. (Star 4) A subset of mRNAs contain a 5′ terminal oligopyrimidine tract (TOP) and largely encode ribosomal proteins and elongation initiation factors. Increased mTOR activity is positively linked to the translation of these mRNAs as well as rS6 phosphorylation; however, genetic studies clearly show that rS6 is dispensable for this effect. (Star 5) Translation is also regulated by mRNA localization, miRNAs and the miRNA pathway. Key RNA binding proteins involved in RNA localization in neurons are staufen (which binds to hairpins) and FMRP (which binds to G-quartets, among other structures and sequences). FMRP has also been shown to bind to miRNAs and proteins involved in the miRNA pathway such as dicer and argonaute (AGO1).
